5-Amino-6--5-phosphoribitylaminouracil (cpd02720) in ModelSEED biochemistry

formula C9H15N4O9P, charge -2, mass 355.0; SMILES Nc1c(NC[C@H](O)[C@H](O)[C@H](O)COP(=O)([O-])[O-])[nH]c(=O)[nH]c1=O; InChIKey RQRINYISXYAZKL-RPDRRWSUSA-L

Synonyms: 1-(5-amino-2,6-dioxo-1,2,3,6-tetrahydropyrimidin-4-ylamino)-1-deoxy-D-ribitol 5-phosphate; 1-[(5-amino-2,6-dioxo-1,2,3,6-tetrahydropyrimidin-4-yl)amino]-1-deoxy-5-O-phosphonato-D-ribitol; 5-Amino-2,6-dioxy-4-(5'-phospho-D-ribitylamino)pyrimidine; 5-Amino-2,6-dioxy-4-(5'-phosphoribitylamino)pyrimidine; 5-Amino-6-(5'-phospho-D-ribitylamino)uracil; 5-Amino-6-(5'-phosphoribitylamino)uracil; 5-Amino-6-(5-phospho-D-ribitylamino)uracil; 5-Amino-6-(5-phosphoribitylamino)uracil

KEGG C04454; MetaCyc CPD-1086; ChEBI 58421; BiGG 5aprbu

Formed in:
- Phosphate + 2 6-7-Dimethyl-8--1-D-ribityllumazine => 5-Amino-6--5-phosphoribitylaminouracil + 4--1-D-Ribitylamino-5-aminouracil (rxn11279)
Consumed in:
- NADP + 5-Amino-6--5-phosphoribitylaminouracil <=> NADPH + H+ + 5-Amino-6--5-phosphoribosylaminouracil (rxn02474, EC 1.1.1.193)
- H2O + 5-Amino-6--5-phosphoribitylaminouracil => Phosphate + 4--1-D-Ribitylamino-5-aminouracil (rxn05039, EC 3.1.3.-, 3.1.3.104)
- NH3 + 5-Amino-6--5-phosphoribitylaminouracil => H2O + H+ + 2,5-diamino-6-ribitylamino-4(3H)-pyrimidinone 5'-phosphate (rxn10506, EC 3.5.4.-)
- H2O + 5-Amino-6--5-phosphoribitylaminouracil <=> Phosphate + 4-(1-D-Ribitylamino)-5-aminouracil (rxn30054)